Organism: Homo sapiens

Complexes listed under this subunit:
- H1-4, [this subunit] [PDB; PDB:5jjz]
- [this subunit] x6 [PDB; PDB:6v2d, PDB:6v8w, PDB:8sp6]

Subunit: CDYL2